# succinyl-CoA:enzyme N6-(dihydrolipoyl)lysine S-succinyltransferase
KEGG reaction R02570

[Equation]
Succinyl-CoA + Enzyme N6-(dihydrolipoyl)lysine <=> CoA + [Dihydrolipoyllysine-residue succinyltransferase] S-succinyldihydrolipoyllysine

[Compounds]
CoA (C00010, C21H36N7O16P3S)
Succinyl-CoA (C00091, C25H40N7O19P3S)
Enzyme N6-(dihydrolipoyl)lysine (C15973, C8H16NOS2R)
[Dihydrolipoyllysine-residue succinyltransferase] S-succinyldihydrolipoyllysine (C16254, C12H20NO4S2R)

[Substrate-product pairs]
CoA / Succinyl-CoA (RC00004)
Enzyme N6-(dihydrolipoyl)lysine / [Dihydrolipoyllysine-residue succinyltransferase] S-succinyldihydrolipoyllysine (RC00004)
Succinyl-CoA / [Dihydrolipoyllysine-residue succinyltransferase] S-succinyldihydrolipoyllysine (RC02727)

[Pathways]
Citrate cycle (TCA cycle) (map00020)
Lipoic acid metabolism (map00785)

[Modules]
Citrate cycle (TCA cycle, Krebs cycle) (M00009)
Citrate cycle, second carbon oxidation, 2-oxoglutarate => oxaloacetate (M00011)

[Enzymes]
dihydrolipoyllysine-residue succinyltransferase (EC 2.3.1.61)

[Orthologs]
2-oxoglutarate dehydrogenase E2 component (dihydrolipoamide succinyltransferase) (DLST, sucB, K00658): human DLST; budding yeast KGD2; Arabidopsis AT4G26910, AT5G55070; E. coli sucB
multifunctional 2-oxoglutarate metabolism enzyme (kgd, K01616)

[Comment]
2-oxoglutarate dehydrogenase complex:dihydrolipoyllysine-residue succinyltransferase
a part of multi-step reaction (see R08549, R01700+R02570+R07618)
following after R01700

[Cross-references]
RHEA: 15216
